Organism: Mus musculus
Source: MitoCarta3.0 (Rath et al. 2021, PMID:33174596)

Members (4):
- Sdhaf1: (matrix)
- Sdhaf2: (matrix)
- Sdhaf3: (matrix)
- Sdhaf4: (matrix)

Mitochondrial pathway: CII assembly factors
Parent terms: is a Complex II
